Daclizumab (USAN/INN)
KEGG drug D03639
Also called: Zenapax (TN); Zinbryta (TN)

[Properties]
  Formula: C6394H9888N1696O2012S44
  Exact mass: 144031.1268
  Mol weight: 144120.02
  Type: Peptide Monoclonal antibody
  Sequence: (Heavy chain) QVQLVQSGAE VKKPGSSVKV SCKASGYTFT SYRMHWVRQA PGQGLEWIGY INPSTGYTEY NQKFKDKATI TADESTNTAY MELSSLRSED TAVYYCARGG GVFDYWGQGT LVTVSSASTK GPSVFPLAPS SKSTSGGTAA LGCLVKDYFP EPVTVSWNSG ALTSGVHTFP AVLQSSGLYS LSSVVTVPSS SLGTQTYICN VNHKPSNTKV DKKVEPKSCD KTHTCPPCPA PELLGGPSVF LFPPKPKDTL MISRTPEVTC VVVDVSHEDP EVKFNWYVDG VEVHNAKTKP REEQYNSTYR VVSVLTVLHQ DWLNGKEYKC KVSNKALPAP IEKTISKAKG QPREPQVYTL PPSRDELTKN QVSLTCLVKG FYPSDIAVEW ESNGQPENNY KTTPPVLDSD GSFFLYSKLT VDKSRWQQGN VFSCSVMHEA LHNHYTQKSL SLSPGK (Light chain) DIQMTQSPST LSASVGDRVT ITCSASSSIS YMHWYQQKPG KAPKLLIYTT SNLASGVPAR FSGSGSGTEF TLTISSLQPD DFATYYCHQR STYPLTFGQG TKVEVKRTVA APSVFIFPPS DEQLKSGTAS VVCLLNNFYP REAKVQWKVD NALQSGNSQE SVTEQDSKDS TYSLSSTLTL SKADYEKHKV YACEVTHQGL SSPVTKSFNR GEC (Disulfide bridge: H22-H96, H143-H199, H260-H320, H366-H424, H225-H'225, H228-H'228, L23-L87, L133-L193, H219-L213)

[Efficacy]
  Immunosuppressant, Anti-CD25 antibody

[Diseases]
  Multiple sclerosis

[Targets]
  IL2RA (CD25)

[Pathways of the targets]
  Cytokine-cytokine receptor interaction (hsa04060)
  Endocytosis (hsa04144)
  JAK-STAT signaling pathway (hsa04630)
  Hematopoietic cell lineage (hsa04640)

[Class]
  Immunological agent
  DG02019  Interleukin inhibitor

[Classification]
  Anatomical Therapeutic Chemical (ATC) classification > L ANTINEOPLASTIC AND IMMUNOMODULATING AGENTS > L04 IMMUNOSUPPRESSANTS > L04A IMMUNOSUPPRESSANTS > L04AC Interleukin inhibitors > L04AC01 Daclizumab
  Drug groups > Immunological agent > DG02019  Interleukin inhibitor
  Target-based classification of drugs > Signaling molecules and receptors > Cytokine receptors > Interleukin receptors > IL2RA (CD25)
  New drug approvals in the USA [br08319.html] > New molecular entities and new therapeutic biological products
  New drug approvals in Europe [br08329.html] > European public assessment reports (EPAR) authorised medicine
  New drug approvals in the USA, Europe and Japan [br08328.html] > Approval dates by FDA, EMA and PMDA

[Comment]
  ATC code: L04AC01

[Cross-references]
  CAS: 152923-56-3
  PubChem: 17397742
